Pathway figure: Gene expression network of the heritable transcripts in the nuclear factor kappa B signaling pathway
Paper: Systems genetics of the nuclear factor-κ B signal transduction network. I. Detection of several quantitative trait loci potentially relevant to aging. Vincent P. Diego, et al. Mech Ageing Dev. ;133(1):11-19. PMC3321306, Figure 1
Possible Homo sapiens genes, matched automatically to the figure's text: TRADD, AHR, HMGB1, NPM1
